# DVU2894 regulon

Organism: Desulfovibrio vulgaris str. Miyazaki F
Source: RegPrecise 3
Regulator type: Transcription factor
Size: 3 genes in 2 operons
Method: comparative genomics reconstruction; positions are relative to the first gene's start codon

Regulated operons:
Operon DvMF_1546-DvMF_1545
  Site: CGTCAGTTTCTTGACC at -555 (score 5.1)
  DvMF_1546: hypothetical protein
  DvMF_1545: hypothetical protein
Operon DvMF_1324
  Site: TGTCAGCGAATTGACA at -352 (score 4.8)
  DvMF_1324: sigma-54 dependent transcriptional regulator, Fis family

Biological process: Motility
Regulator family: Fis
Regulator locus tag: DvMF_1324
Regulog: DVU2894 - Desulfovibrionales
